CD11c+ immature dendritic cells
Organism: Homo sapiens
Source: UniProt tissue, tissue

Members (3):
TLR3, TLR6, TLR9